A KEGG ortholog group

Reactions catalysed:
* 2 Reduced rubredoxin + NAD+ + H+ <=> 2 Oxidized rubredoxin + NADH (R02000)
* 2 Reduced rubredoxin + NADP+ + H+ <=> 2 Oxidized rubredoxin + NADPH (R02002)

Pathways:
* Fatty acid degradation (map00071)

Functional classification:
* Enzymes > 1. Oxidoreductases > 1.18  Acting on iron-sulfur proteins as donors > 1.18.1  With NAD+ or NADP+ as acceptor > 1.18.1.4  this ortholog

Name of this ortholog: rubredoxin---NAD(P)+ reductase
KEGG ortholog K00530
Symbol: nroR
EC: 1.18.1.4

Cross-references:
* COG: COG1251
* GO: 0015045

References:
* Grunden AM et al. In vitro reconstitution of an NADPH-dependent superoxide reduction pathway from Pyrococcus furiosus. Appl Environ Microbiol 71:1522-30 (2005) PMID:15746356
